Curated chemical-gene interactions, Comparative Toxicogenomics Database
Organism: Homo sapiens

Interactions in context:
- AKR1C4 results in decreased susceptibility to the compound (PMID 14767549)
- GPX1 results in decreased susceptibility to the compound (PMID 14767549)
- GSTO1 results in decreased susceptibility to the compound (PMID 14767549)

Compound: COSS-86 protocol (MeSH C065868)
